The schematic of engineered mevalonate (MVA) pathway and relevant downstream pathways in S
High production of valencene in Saccharomyces cerevisiae through metabolic engineering. Hefeng Chen, et al. Microb Cell Fact. 2019;18:195. PMC6839068, F1

The schematic of engineered mevalonate (MVA) pathway and relevant downstream pathways in S. cerevisiae. The heterologous valencene synthetic pathway is highlighted in red. ERG10, acetyl-CoA C-acetyltransferase; ERG13, hydroxymethylglutaryl-CoA synthase; ERG12, mevalonate kinase; tHMG1, truncated 3-hydroxy-3-methylglutaryl-CoA reductase; ERG8, phosphomevalonate kinase; ERG19, diphosphomevalonate decarboxylase; IDI1, isopentenyl-diphosphate delta-isomerase; ERG20, farnesyl diphosphate synthase/dimethylallyltranstransferase; ERG9, squalene synthase; BTS1, geranylgeranyl diphosphate synthase; CnVS, valencene synthase from Callitropsis nootkatensis

Candidate Homo sapiens genes, from OCR of the figure and alias matching: ID2, OFCC1
